EC 5.3.1.8: mannose-6-phosphate isomerase (BRENDA) (part 1 of 4)
Reaction: D-mannose 6-phosphate = D-fructose 6-phosphate
Class: Isomerases > Intramolecular oxidoreductases > Interconverting aldoses and ketoses, and related compounds
Synonyms: MPI, Phosphomannose isomerase, Phosphphexomutase, Phosphohexoisomerase, Isomerase, mannose phosphate, Mannose phosphate isomerase, Phosphomannoisomerase, PMI, Phosphohexomutase, D-mannose-6-phosphate ketol-isomerase, ManA, BceA, becA, BceAJ, PslB, phosphomannose-isomerase, PMI/GMP, GTMpi, Pmi1, mannose-6-phosphate isomerase, type I phosphomannose isomerase, type I PMI, type I phosphomannose isomerases, PMI2, PH0925, Os09g0389000, KB1_0553, M6PI, CHLNCDRAFT_139231, Os01g0127900
BRENDA pathways: d-mannose degradation; degradation of pentoses
KEGG pathways: Amino sugar and nucleotide sugar metabolism; Biosynthesis of secondary metabolites; Fructose and mannose metabolism; Pentose and glucuronate interconversions; Starch and sucrose metabolism
MetaCyc pathways: 1,5-anhydrofructose degradation; D-mannose degradation I; D-mannose degradation II; GDP-mannose biosynthesis; L-lyxose degradation; beta-(1,4)-mannan degradation; beta-1,4-D-mannosyl-N-acetyl-D-glucosamine degradation; mannitol biosynthesis; mannitol degradation II

Protein in Thermus thermophilus: studied in [Yeom 2011a]; TTHA1345 (Q5SIM4) [Yeom 2011b]
Substrates and products in Thermus thermophilus: D-allose <=> D-psicose [Yeom 2011a]; D-Lyxose <=> D-Xylulose [Yeom 2011a]; D-Mannose <=> D-Fructose [Yeom 2011a]; D-ribose <=> D-ribulose [Yeom 2011a]; D-talose <=> D-tagatose [Yeom 2011a]; L-allose <=> L-psicose [Yeom 2011a]; L-lyxose <=> L-xylulose [Yeom 2011a]; L-Mannose <=> L-Fructose [Yeom 2011a]; L-ribose <=> L-ribulose [Yeom 2011a]; L-ribulose <=> L-ribose (highest activity) [Yeom 2011a]; L-talose <=> L-tagatose [Yeom 2011a]; D-fructose 6-phosphate <=> D-mannose 6-phosphate [Yeom 2011b]; D-Mannose 6-phosphate <=> D-Fructose 6-phosphate (best substrate) [Yeom 2011b]; D-ribose 5-phosphate <=> D-ribulose 5-phosphate (very low activity) [Yeom 2011b]; no activity with D-glucose 6-phosphate and arabinose 5-phosphate [Yeom 2011b]
Metals and ions in Thermus thermophilus: Co2+ (about 230% activity at 0.5 mM) [Yeom 2011a, Yeom 2011b]; Cu2+ (maximal activity of the recombinant enzyme for L-ribulose isomerization in the presence of 0.5 mM Cu2+) [Yeom 2011a]; Mn2+ (about 160% activity at 0.5 mM) [Yeom 2011a]; the enzyme is not affected by Ca2+, Mg2+, Ba2+, and Ni2+ [Yeom 2011a]; Zn2+ (about 130% activity at 0.5 mM) [Yeom 2011a]; Ca2+ (the enzyme is not stimulated by Ca2+) [Yeom 2011b]; Cu2+ (about 135% activity at 0.5 mM) [Yeom 2011b]; Fe2+ (about 125% activity at 0.5 mM) [Yeom 2011b]; Mg2+ (about 175% activity at 0.5 mM) [Yeom 2011b]; Mn2+ (about 175% activity at 0.5 mM) [Yeom 2011b]; Zn2+ (Zn2+ is present at one molecule per monomer, the enzyme has about 240% activity in the presence of 0.5 mM Zn2+) [Yeom 2011b]
Inhibitors (-) in Thermus thermophilus: EDTA (about 75% residual activity at 0.5 mM) [Yeom 2011a]; Fe2+ (12% residual activity at 0.5 mM) [Yeom 2011a]; Ba2+ (about 30% inhibition at 0.5 mM) [Yeom 2011b]; EDTA (complete inhibition at 0.5 mM) [Yeom 2011b]
KM in Thermus thermophilus: 136 mM for L-ribulose (wild type enzyme, at pH 7.0 and 75°C) [Yeom 2011a]; 140 mM for L-ribulose (mutant enzyme R142N, at pH 7.0 and 75°C) [Yeom 2011a]; 150 mM for L-ribulose (mutant enzyme R142Q, at pH 7.0 and 75°C) [Yeom 2011a]; 151 mM for L-ribulose (mutant enzyme R142E, at pH 7.0 and 75°C) [Yeom 2011a]; 184 mM for L-ribulose (mutant enzyme R142A, at pH 7.0 and 75°C) [Yeom 2011a]; 228 mM for L-ribulose (mutant enzyme R142K, at pH 7.0 and 75°C) [Yeom 2011a]; 308 mM for L-ribulose (mutant enzyme R142Y, at pH 7.0 and 75°C) [Yeom 2011a]; 0.18 mM for D-mannose 6-phosphate (mutant enzyme E132A, pH 7.0, 80°C) [Yeom 2011b]; 0.18 mM for D-mannose 6-phosphate (mutant enzyme E67A, pH 7.0, 80°C) [Yeom 2011b]; 0.21 mM for D-mannose 6-phosphate (wild type enzyme, pH 7.0, 80°C) [Yeom 2011b]; 0.22 mM for D-fructose 6-phosphate (wild type enzyme, pH 7.0, 80°C) [Yeom 2011b]; 0.27 mM for D-mannose 6-phosphate (mutant enzyme H122A, pH 7.0, 80°C) [Yeom 2011b]; 0.33 mM for D-mannose 6-phosphate (mutant enzyme H50A, pH 7.0, 80°C) [Yeom 2011b]; 0.53 mM for D-mannose 6-phosphate (mutant enzyme Q48A, pH 7.0, 80°C) [Yeom 2011b]; 0.85 mM for D-mannose 6-phosphate (mutant enzyme W13A, pH 7.0, 80°C) [Yeom 2011b]; 1.29 mM for D-mannose 6-phosphate (mutant enzyme R142A, pH 7.0, 80°C) [Yeom 2011b]
kcat in Thermus thermophilus: 32670 s-1 for L-ribulose (mutant enzyme R142E, at pH 7.0 and 75°C) [Yeom 2011a]; 48300 s-1 for L-ribulose (mutant enzyme R142Q, at pH 7.0 and 75°C) [Yeom 2011a]; 50640 s-1 for L-ribulose (wild type enzyme, at pH 7.0 and 75°C) [Yeom 2011a]; 56180 s-1 for L-ribulose (mutant enzyme R142Y, at pH 7.0 and 75°C) [Yeom 2011a]; 64870 s-1 for L-ribulose (mutant enzyme R142A, at pH 7.0 and 75°C) [Yeom 2011a]; 68880 s-1 for L-ribulose (mutant enzyme R142K, at pH 7.0 and 75°C) [Yeom 2011a]; 81060 s-1 for L-ribulose (mutant enzyme R142N, at pH 7.0 and 75°C) [Yeom 2011a]; 11 s-1 for D-mannose 6-phosphate (mutant enzyme W13A, pH 7.0, 80°C) [Yeom 2011b]; 19 s-1 for D-mannose 6-phosphate (mutant enzyme E132A, pH 7.0, 80°C) [Yeom 2011b]; 31 s-1 for D-mannose 6-phosphate (mutant enzyme E67A, pH 7.0, 80°C) [Yeom 2011b]; 37 s-1 for D-mannose 6-phosphate (mutant enzyme Q48A, pH 7.0, 80°C) [Yeom 2011b]; 54 s-1 for D-mannose 6-phosphate (mutant enzyme H50A, pH 7.0, 80°C) [Yeom 2011b]; 70 s-1 for D-mannose 6-phosphate (mutant enzyme R142A, pH 7.0, 80°C) [Yeom 2011b]; 75 s-1 for D-mannose 6-phosphate (mutant enzyme H122A, pH 7.0, 80°C) [Yeom 2011b]; 141 s-1 for D-fructose 6-phosphate (wild type enzyme, pH 7.0, 80°C) [Yeom 2011b]; 1371 s-1 for D-mannose 6-phosphate (wild type enzyme, pH 7.0, 80°C) [Yeom 2011b]
kcat/KM in Thermus thermophilus: 182 mM-1 s-1 for L-ribulose (mutant enzyme R142Y, at pH 7.0 and 75°C) [Yeom 2011a]; 216 mM-1 s-1 for L-ribulose (mutant enzyme R142E, at pH 7.0 and 75°C) [Yeom 2011a]; 302 mM-1 s-1 for L-ribulose (mutant enzyme R142K, at pH 7.0 and 75°C) [Yeom 2011a]; 322 mM-1 s-1 for L-ribulose (mutant enzyme R142Q, at pH 7.0 and 75°C) [Yeom 2011a]; 353 mM-1 s-1 for L-ribulose (mutant enzyme R142A, at pH 7.0 and 75°C) [Yeom 2011a]; 374 mM-1 s-1 for L-ribulose (wild type enzyme, at pH 7.0 and 75°C) [Yeom 2011a]; 579 mM-1 s-1 for L-ribulose (mutant enzyme R142N, at pH 7.0 and 75°C) [Yeom 2011a]; 13 mM-1 s-1 for D-mannose 6-phosphate (mutant enzyme W13A, pH 7.0, 80°C) [Yeom 2011b]; 54 mM-1 s-1 for D-mannose 6-phosphate (mutant enzyme R142A, pH 7.0, 80°C) [Yeom 2011b]; 69 mM-1 s-1 for D-mannose 6-phosphate (mutant enzyme Q48A, pH 7.0, 80°C) [Yeom 2011b]; 109 mM-1 s-1 for D-mannose 6-phosphate (mutant enzyme E132A, pH 7.0, 80°C) [Yeom 2011b]; 166 mM-1 s-1 for D-mannose 6-phosphate (mutant enzyme H50A, pH 7.0, 80°C) [Yeom 2011b]; 174 mM-1 s-1 for D-mannose 6-phosphate (mutant enzyme E67A, pH 7.0, 80°C) [Yeom 2011b]; 278 mM-1 s-1 for D-mannose 6-phosphate (mutant enzyme H122A, pH 7.0, 80°C) [Yeom 2011b]; 641 mM-1 s-1 for D-fructose 6-phosphate (wild type enzyme, pH 7.0, 80°C) [Yeom 2011b]; 6685 mM-1 s-1 for D-mannose 6-phosphate (wild type enzyme, pH 7.0, 80°C) [Yeom 2011b]
Specific activity in Thermus thermophilus: 3 µmol/min/mg (wild type enzyme, using D-psicose as substrate, at pH 7.0 and 75°C) [Yeom 2011a]; 16 µmol/min/mg (wild type enzyme, using L-tagatose as substrate, at pH 7.0 and 75°C) [Yeom 2011a]; 19 µmol/min/mg (wild type enzyme, using L-mannose as substrate, at pH 7.0 and 75°C) [Yeom 2011a]; 22 µmol/min/mg (wild type enzyme, using L-xylulose as substrate, at pH 7.0 and 75°C) [Yeom 2011a]; 23 µmol/min/mg (wild type enzyme, using L-lyxose as substrate, at pH 7.0 and 75°C) [Yeom 2011a]; 42 µmol/min/mg (wild type enzyme, using L-psicose as substrate, at pH 7.0 and 75°C) [Yeom 2011a]; 57 µmol/min/mg (wild type enzyme, using L-fructose as substrate, at pH 7.0 and 75°C) [Yeom 2011a]; 58 µmol/min/mg (wild type enzyme, using D-ribose as substrate, at pH 7.0 and 75°C) [Yeom 2011a]; 63 µmol/min/mg (wild type enzyme, using L-talose as substrate, at pH 7.0 and 75°C) [Yeom 2011a]; 85 µmol/min/mg (wild type enzyme, using D-tagatose as substrate, at pH 7.0 and 75°C) [Yeom 2011a]; 126 µmol/min/mg (wild type enzyme, using D-ribulose as substrate, at pH 7.0 and 75°C) [Yeom 2011a]; 128 µmol/min/mg (wild type enzyme, using D-xylulose as substrate, at pH 7.0 and 75°C) [Yeom 2011a]; 165 µmol/min/mg (wild type enzyme, using D-allose as substrate, at pH 7.0 and 75°C) [Yeom 2011a]; 167 µmol/min/mg (wild type enzyme, using D-fructose as substrate, at pH 7.0 and 75°C) [Yeom 2011a]; 333 µmol/min/mg (wild type enzyme, using D-lyxose as substrate, at pH 7.0 and 75°C) [Yeom 2011a]; 425 µmol/min/mg (wild type enzyme, using L-ribose as substrate, at pH 7.0 and 75°C) [Yeom 2011a]; 474 µmol/min/mg (mutant enzyme K37A, using L-ribulose as substrate, at pH 7.0 and 75°C) [Yeom 2011a]; 742 µmol/min/mg (wild type enzyme, using L-allose as substrate, at pH 7.0 and 75°C) [Yeom 2011a]; 838 µmol/min/mg (mutant enzyme W13A, using L-ribulose as substrate, at pH 7.0 and 75°C) [Yeom 2011a]; 842 µmol/min/mg (wild type enzyme, using D-mannose as substrate, at pH 7.0 and 75°C) [Yeom 2011a]; 972 µmol/min/mg (mutant enzyme D138A, using L-ribulose as substrate, at pH 7.0 and 75°C) [Yeom 2011a]; 1011 µmol/min/mg (mutant enzyme K65A, using L-ribulose as substrate, at pH 7.0 and 75°C) [Yeom 2011a]; 1016 µmol/min/mg (mutant enzyme Q48A, using L-ribulose as substrate, at pH 7.0 and 75°C) [Yeom 2011a]; 1045 µmol/min/mg (mutant enzyme R142E, using L-ribulose as substrate, at pH 7.0 and 75°C) [Yeom 2011a]; 1046 µmol/min/mg (mutant enzyme W69A, using L-ribulose as substrate, at pH 7.0 and 75°C) [Yeom 2011a]
Specific activity in Thermus thermophilus: 1065 µmol/min/mg (mutant enzyme L39A, using L-ribulose as substrate, at pH 7.0 and 75°C) [Yeom 2011a]; 1076 µmol/min/mg (mutant enzyme L124A, using L-ribulose as substrate, at pH 7.0 and 75°C) [Yeom 2011a]; 1092 µmol/min/mg (mutant enzyme R142Y, using L-ribulose as substrate, at pH 7.0 and 75°C) [Yeom 2011a]; 1194 µmol/min/mg (mutant enzyme L18A, using L-ribulose as substrate, at pH 7.0 and 75°C) [Yeom 2011a]; 1214 µmol/min/mg (mutant enzyme R142K, using L-ribulose as substrate, at pH 7.0 and 75°C) [Yeom 2011a]; 1270 µmol/min/mg (mutant enzyme R142Q, using L-ribulose as substrate, at pH 7.0 and 75°C) [Yeom 2011a]; 1482 µmol/min/mg (mutant enzyme R11A, using L-ribulose as substrate, at pH 7.0 and 75°C) [Yeom 2011a]; 1493 µmol/min/mg (wild type enzyme, using L-ribulose as substrate, at pH 7.0 and 75°C) [Yeom 2011a]; 1619 µmol/min/mg (wild type enzyme, using D-talose as substrate, at pH 7.0 and 75°C) [Yeom 2011a]; 1791 µmol/min/mg (mutant enzyme R142A, using L-ribulose as substrate, at pH 7.0 and 75°C) [Yeom 2011a]; 2152 µmol/min/mg (mutant enzyme R14N, using L-ribulose as substrate, at pH 7.0 and 75°C) [Yeom 2011a]; 0.01 µmol/min/mg (wild type enzyme, using ribose 5-phosphate as substrate, at pH 7.0 and 80°C) [Yeom 2011b]; 0.3 µmol/min/mg (mutant enzyme E132D, using D-mannose 6-phosphate as substrate, at pH 7.0 and 80°C) [Yeom 2011b]; 0.3 µmol/min/mg (mutant enzyme W13A, using D-mannose 6-phosphate as substrate, at pH 7.0 and 80°C) [Yeom 2011b]; 0.6 µmol/min/mg (mutant enzyme E67Q, using D-mannose 6-phosphate as substrate, at pH 7.0 and 80°C) [Yeom 2011b]; 0.74 µmol/min/mg (wild type enzyme, using ribulose 5-phosphate as substrate, at pH 7.0 and 80°C) [Yeom 2011b]; 1.4 µmol/min/mg (mutant enzyme E132A, using D-mannose 6-phosphate as substrate, at pH 7.0 and 80°C) [Yeom 2011b]; 1.5 µmol/min/mg (mutant enzyme H122Q, using D-mannose 6-phosphate as substrate, at pH 7.0 and 80°C) [Yeom 2011b]; 1.5 µmol/min/mg (mutant enzyme H50Q, using D-mannose 6-phosphate as substrate, at pH 7.0 and 80°C) [Yeom 2011b]; 1.5 µmol/min/mg (mutant enzyme Q48A, using D-mannose 6-phosphate as substrate, at pH 7.0 and 80°C) [Yeom 2011b]; 1.7 µmol/min/mg (mutant enzyme H50A, using D-mannose 6-phosphate as substrate, at pH 7.0 and 80°C) [Yeom 2011b]; 1.9 µmol/min/mg (mutant enzyme E67A, using D-mannose 6-phosphate as substrate, at pH 7.0 and 80°C) [Yeom 2011b]; 1.9 µmol/min/mg (mutant enzyme R142A, using D-mannose 6-phosphate as substrate, at pH 7.0 and 80°C) [Yeom 2011b]
Specific activity in Thermus thermophilus: 2.1 µmol/min/mg (mutant enzyme H122A, using D-mannose 6-phosphate as substrate, at pH 7.0 and 80°C) [Yeom 2011b]; 2.8 µmol/min/mg (mutant enzyme E67D, using D-mannose 6-phosphate as substrate, at pH 7.0 and 80°C) [Yeom 2011b]; 3-8 µmol/min/mg (mutant enzyme W69A, using D-mannose 6-phosphate as substrate, at pH 7.0 and 80°C) [Yeom 2011b]; 4.5 µmol/min/mg (wild type enzyme, using D-fructose 6-phosphate as substrate, at pH 7.0 and 80°C) [Yeom 2011b]; 11 µmol/min/mg (mutant enzyme K65A, using D-mannose 6-phosphate as substrate, at pH 7.0 and 80°C) [Yeom 2011b]; 16 µmol/min/mg (mutant enzyme K37A, using D-mannose 6-phosphate as substrate, at pH 7.0 and 80°C) [Yeom 2011b]; 31 µmol/min/mg (mutant enzyme W13F, using D-mannose 6-phosphate as substrate, at pH 7.0 and 80°C) [Yeom 2011b]; 39 µmol/min/mg (mutant enzyme W13H, using D-mannose 6-phosphate as substrate, at pH 7.0 and 80°C) [Yeom 2011b]; 39 µmol/min/mg (mutant enzyme Y124A, using D-mannose 6-phosphate as substrate, at pH 7.0 and 80°C) [Yeom 2011b]; 40 µmol/min/mg (mutant enzyme L39A, using D-mannose 6-phosphate as substrate, at pH 7.0 and 80°C) [Yeom 2011b]; 44 µmol/min/mg (mutant enzyme D138A, using D-mannose 6-phosphate as substrate, at pH 7.0 and 80°C) [Yeom 2011b]; 51 µmol/min/mg (mutant enzyme W13Y, using D-mannose 6-phosphate as substrate, at pH 7.0 and 80°C) [Yeom 2011b]; 58 µmol/min/mg (mutant enzyme L18A, using D-mannose 6-phosphate as substrate, at pH 7.0 and 80°C) [Yeom 2011b]; 75 µmol/min/mg (wild type enzyme, using D-mannose 6-phosphate as substrate, at pH 7.0 and 80°C) [Yeom 2011b]; 194 µmol/min/mg (mutant enzyme R11A, using D-mannose 6-phosphate as substrate, at pH 7.0 and 80°C) [Yeom 2011b]
Variants in Thermus thermophilus: D138A (the enzyme shows decreased specific activity for L-ribulose) [Yeom 2011a]; E132A (the mutants has no activity for L-ribulose) [Yeom 2011a]; E67A (the mutants has no activity for L-ribulose) [Yeom 2011a]; H122A (the mutants has no activity for L-ribulose) [Yeom 2011a]; H50A (the mutants has no activity for L-ribulose) [Yeom 2011a]; K37A (the enzyme shows decreased specific activity for L-ribulose) [Yeom 2011a]; K65A (the enzyme shows decreased specific activity for L-ribulose) [Yeom 2011a]; L124A (the enzyme shows decreased specific activity for L-ribulose) [Yeom 2011a]; L18A (the enzyme shows decreased specific activity for L-ribulose) [Yeom 2011a]; L39A (the enzyme shows decreased specific activity for L-ribulose) [Yeom 2011a]; Q48A (the enzyme shows decreased specific activity for L-ribulose) [Yeom 2011a]; R11A (the enzyme shows about wild type specific activity for L-ribulose) [Yeom 2011a]; R142A (the enzyme shows increased specific activity for L-ribulose) [Yeom 2011a]; R142E (the enzyme shows decreased specific activity for L-ribulose) [Yeom 2011a]; R142K (the enzyme shows decreased specific activity for L-ribulose) [Yeom 2011a]; R142N (the specific activity and catalytic efficiency (kcat/Km) for L-ribulose using the R142N mutant are 1.4 and 1.6fold higher than those of the wild type enzyme, respectively) [Yeom 2011a]; R142Q (the enzyme shows decreased specific activity for L-ribulose) [Yeom 2011a]; R142Y (the enzyme shows decreased specific activity for L-ribulose) [Yeom 2011a]; W13A (the enzyme shows decreased specific activity for L-ribulose) [Yeom 2011a]; W69A (the enzyme shows decreased specific activity for L-ribulose) [Yeom 2011a]; D138A (the mutant shows 59% activity compared to the wild type enzyme) [Yeom 2011b]; E132A (the mutant shows 1.9% activity compared to the wild type enzyme) [Yeom 2011b]; E132D (the mutant shows 0.4% activity compared to the wild type enzyme) [Yeom 2011b]; E132K (inactive) [Yeom 2011b]; E132Q (inactive) [Yeom 2011b]; E132W (inactive) [Yeom 2011b]; E67A (the mutant shows 2.5% activity compared to the wild type enzyme) [Yeom 2011b]; E67D (the mutant shows 3.7% activity compared to the wild type enzyme) [Yeom 2011b]; E67K (inactive) [Yeom 2011b]; E67Q (the mutant shows 0.8% activity compared to the wild type enzyme) [Yeom 2011b]; E67W (inactive) [Yeom 2011b]; H122A (the mutant shows 2.8% activity compared to the wild type enzyme) [Yeom 2011b]; H122D (inactive) [Yeom 2011b]; H122K (inactive) [Yeom 2011b]
Variants in Thermus thermophilus: H122Q (the mutant shows 2.0% activity compared to the wild type enzyme) [Yeom 2011b]; H122W (inactive) [Yeom 2011b]; H50A (the mutant shows 2.2% activity compared to the wild type enzyme) [Yeom 2011b]; H50D (inactive) [Yeom 2011b]; H50K (inactive) [Yeom 2011b]; H50Q (the mutant shows 2.0% activity compared to the wild type enzyme) [Yeom 2011b]; H50W (inactive) [Yeom 2011b]; K37A (the mutant shows 21% activity compared to the wild type enzyme) [Yeom 2011b]; K65A (the mutant shows 15% activity compared to the wild type enzyme) [Yeom 2011b]; L18A (the mutant shows 78% activity compared to the wild type enzyme) [Yeom 2011b]; L39A (the mutant shows 84% activity compared to the wild type enzyme) [Yeom 2011b]; Q48A (the mutant shows 2.0% activity compared to the wild type enzyme) [Yeom 2011b]; Q48D (inactive) [Yeom 2011b]; Q48K (inactive) [Yeom 2011b]; Q48N (inactive) [Yeom 2011b]; Q48W (inactive) [Yeom 2011b]; R11A (the mutant shows 260% activity compared to the wild type enzyme) [Yeom 2011b]; R142A (the mutant shows 2.6% activity compared to the wild type enzyme) [Yeom 2011b]; R142D (inactive) [Yeom 2011b]; R142K (inactive) [Yeom 2011b]; R142N (inactive) [Yeom 2011b]; R142W (inactive) [Yeom 2011b]; W13A (the mutant shows 0.4% activity compared to the wild type enzyme) [Yeom 2011b]; W13D (inactive) [Yeom 2011b]; W13F (the mutant shows 41% activity compared to the wild type enzyme) [Yeom 2011b]; W13H (the mutant shows 52% activity compared to the wild type enzyme) [Yeom 2011b]; W13K (inactive) [Yeom 2011b]; W13Q (inactive) [Yeom 2011b]; W13Y (the mutant shows 68% activity compared to the wild type enzyme) [Yeom 2011b]; W69A (the mutant shows 50% activity compared to the wild type enzyme) [Yeom 2011b]; Y124A (the mutant shows 52% activity compared to the wild type enzyme) [Yeom 2011b]
Subunits in Thermus thermophilus: monomer (1 * 29000, SDS-PAGE) [Yeom 2011a, Yeom 2011b]; monomer (1 * 29054, calculated from amino acid sequence) [Yeom 2011a, Yeom 2011b]
Molecular weight in Thermus thermophilus: 29000 Da (gel filtration) [Yeom 2011a]; 29054 Da (1 * 29054, calculated from amino acid sequence) [Yeom 2011a, Yeom 2011b]; 29000 Da (1 * 29000, SDS-PAGE) [Yeom 2011b]; 29100 Da (gel filtration) [Yeom 2011b]
pH optimum in Thermus thermophilus: 7 (maximal activity of the recombinant enzyme for L-ribulose isomerization) [Yeom 2011a]; 7 [Yeom 2011b]
pH range in Thermus thermophilus: 6.5-8.5 [Yeom 2011b]
Temperature optimum in Thermus thermophilus: 75 °C (maximal activity of the recombinant enzyme for L-ribulose isomerization) [Yeom 2011a]; 80 °C [Yeom 2011b]
Temperature range in Thermus thermophilus: 70-90 °C [Yeom 2011b]
Thermal stability in Thermus thermophilus: 65-85 °C (the enzyme shows half-lives of 22, 10, 5.5, 2.1, and 0.3 h at 65, 70, 75, 80, and 85°C, respectively) [Yeom 2011a]; 64-85 °C (the half-lives of the enzyme at 65, 70, 75, 80, and 85°C are 13, 6.5, 3.7, 1.8, and 0.2 h, respectively) [Yeom 2011b]
Cloning in Thermus thermophilus: expressed in Escherichia coli ER2566 cells [Yeom 2011a, Yeom 2011b]
Purification in Thermus thermophilus: HisTrap HP column chromatography [Yeom 2011b]
Names used in Thermus thermophilus: MPI [Yeom 2011a, Yeom 2011b]; mannose-6-phosphate isomerase [Yeom 2011b]

Protein in Escherichia coli: studied in [Wells 1995, Froman 1989, Sa-Correia 1987, Gao 2005a, Gao 2005b, O'Kennedy 2004, Zhu 2005, Aswath 2005, He 2004, Ku 2006, Foret 2009, Roux 2011, Desvergnes 2012, Duan 2012, Zhang 2015]; expression in Malus domestica [Degenhardt 2006]; expression in onion [Aswath 2006]; expression in Brassica rapa [Min 2007]; expression in Linum usitatissimum [Lamblin 2007]; manA (P00946) [Qiu 2015]
Reaction and mechanism in Escherichia coli: D-Mannose 6-phosphate = D-fructose 6-phosphate (analysis of enzyme-substrate and enzyme-inhibitor complexes by ESI-FTICR mass spectrometry) [Gao 2005a]
Natural substrates and products in Escherichia coli: D-Fructose 6-phosphate -> ? (enzyme is involved in alginate biosynthesis) [Sa-Correia 1987]; D-Mannose 6-phosphate <=> D-Fructose 6-phosphate [Foret 2009]; D-Mannose 6-phosphate -> D-Fructose 6-phosphate [Desvergnes 2012, Duan 2012]
Substrates and products in Escherichia coli: D-Mannose 6-phosphate -> D-Fructose 6-phosphate [Wells 1995, Froman 1989, Sa-Correia 1987]; D-fructose 6-phosphate <=> D-mannose 6-phosphate [Gao 2005b]; D-Mannose 6-phosphate <=> D-Fructose 6-phosphate [Gao 2005b]; Molecular mechanics study of enzyme substrate and inhibitors, overview [Foret 2009]; beta-D-mannose 6-phosphate <=> beta-D-fructose 6-phosphate [Roux 2011]
Metals and ions in Escherichia coli: Zn2+ (noncovalent complexation, ESI-FTICR study, binding/release of metal ion changes substrate binding affinity by at least 5fold) [Gao 2005a]; Zn2+ (zinc-dependent metalloenzyme) [Roux 2011]
Inhibitors (-) in Escherichia coli: Silver sulfadiazine (no inhibition) [Wells 1995]; erythrose 4-phosphate [Gao 2005a]; mannitol 1-phosphate [Gao 2005a]; 5-deoxy-5-(dihydrogenophosphonomethyl)-D-arabinono-1,4-lactone [Foret 2009]; 5-deoxy-5-phosphonomethyl-D-arabinonate [Foret 2009]; 5-deoxy-5-phosphonomethyl-D-arabinonohydrazide [Foret 2009]; 5-deoxy-5-phosphonomethyl-D-arabinonohydroxamic acid [Foret 2009]; 6-deoxy-6-carboxymethyl-D-mannose [Foret 2009]; 6-deoxy-6-dicarboxymethyl-D-mannose [Foret 2009]; 6-deoxy-6-dimethylmalonate-D-mannopyranose [Foret 2009]; 6-deoxy-6-phosphonomethyl-D-mannose [Foret 2009]; benzyl 2,3,4-tri-O-benzyl-6-deoxy-6-dimethylmalonate-alpha-D-mannopyranoside [Foret 2009]; benzyl 2,3,4-tri-O-benzyl-6-O-trifluoromethanesulfonyl-alpha-D-mannose [Foret 2009]; benzyl 2,3,4-tri-O-benzyl-alpha-D-mannose [Foret 2009]; synthesis of a non-hydrolyzable D-mannose 6-phosphate surrogates as strong competitive enzyme inhibitors. Effective binding to the catalytic site occurs with retention of the Zn(II)-bound water molecule. Molecular mechanics study of enzyme substrate and inhibitors, overview [Foret 2009]; 5-phospho-D-arabinonhydrazide [Roux 2011]; 5-phospho-D-arabinonohydroxamic acid (nanomolar inhibitor) [Roux 2011]; 5-deoxy-5-malonyl-D-arabinonohydroxamic acid [Desvergnes 2012]; 5-phospho-D-arabinonohydroxamic acid [Desvergnes 2012]; N,2,3,4,5-pentahydroxypentanamide [Desvergnes 2012]
Ki in Escherichia coli: 0.115 mM for 6-deoxy-6-dicarboxymethyl-D-mannose (pH 7.1, 25°C, recombinant enzyme) [Foret 2009]; 0.00008 mM for 5-phospho-D-arabinonohydroxamic acid (in 50 mM HEPES buffer, pH 7.1, at 25°C) [Roux 2011]; 0.002 mM for 5-phospho-D-arabinonhydrazide (in 50 mM HEPES buffer, pH 7.1, at 25°C) [Roux 2011]; 0.0008 mM for 5-phospho-D-arabinonohydroxamic acid (in 50 mM HEPES buffer, pH 7.1, at 25°C) [Desvergnes 2012]; 0.162 mM for 5-deoxy-5-malonyl-D-arabinonohydroxamic acid (in 50 mM HEPES buffer, pH 7.1, at 25°C) [Desvergnes 2012]; 10 mM for N,2,3,4,5-pentahydroxypentanamide (in 50 mM HEPES buffer, pH 7.1, at 25°C) [Desvergnes 2012]
IC50 in Escherichia coli: 0.199 mM for 6-deoxy-6-dicarboxymethyl-D-mannose (pH 7.1, 25°C, recombinant enzyme) [Foret 2009]; 0.37 mM for 5-deoxy-5-phosphonomethyl-D-arabinonohydroxamic acid (pH 7.1, 25°C, recombinant enzyme) [Foret 2009]; 3 mM for 5-deoxy-5-phosphonomethyl-D-arabinonate (above, pH 7.1, 25°C, recombinant enzyme) [Foret 2009]; 3 mM for 5-deoxy-5-phosphonomethyl-D-arabinonohydrazide (above, pH 7.1, 25°C, recombinant enzyme) [Foret 2009]; 4.6 mM for 6-deoxy-6-carboxymethyl-D-mannose (pH 7.1, 25°C, recombinant enzyme) [Foret 2009]; 4.7 mM for 6-deoxy-6-phosphonomethyl-D-mannose (pH 7.1, 25°C, recombinant enzyme) [Foret 2009]
KM in Escherichia coli: 0.15 mM for D-fructose 6-phosphate (22°C, pH 7.4) [Gao 2005b]; 1.21 mM for D-mannose 6-phosphate (22°C, pH 7.4) [Gao 2005b]; 0.33 mM for beta-D-mannose 6-phosphate (in 50 mM HEPES buffer, pH 7.1, at 25°C) [Roux 2011]; 0.354 mM for D-mannose 6-phosphate (in 50 mM HEPES buffer, pH 7.1, at 25°C) [Desvergnes 2012]
kcat in Escherichia coli: 23 s-1 for beta-D-mannose 6-phosphate (in 50 mM HEPES buffer, pH 7.1, at 25°C) [Roux 2011]
kcat/KM in Escherichia coli: 70 mM-1 s-1 for beta-D-mannose 6-phosphate (in 50 mM HEPES buffer, pH 7.1, at 25°C) [Roux 2011]
Specific activity in Escherichia coli: mass spectrometry based method for the direct determination of kinetic konstants of enzyme [Gao 2005b]
Function in Escherichia coli: physiological function (overexpression in Saccharum spp. hybrids increases hexokinase activity by approximately 24% and decreases pyruvate kinase activity by approximately 14%. The activities of sucrose synthase, sucrose-phosphate synthase, and acid invertase are also modestly affected in the overexpressing transgenic plants. No significant differences are observed at the stalk elongation and maturity stages or on sucrose accumulation in sugarcane) [Zhang 2015]
Subunits in Escherichia coli: x * 61000, calculation from nucleotide sequence [Froman 1989]
Molecular weight in Escherichia coli: 61000 Da (x * 61000, calculation from nucleotide sequence) [Froman 1989]
pH optimum in Escherichia coli: 7.1 (assay at) [Foret 2009]
Temperature optimum in Escherichia coli: 25 °C (assay at) [Foret 2009]
Cloning in Escherichia coli: expression in Pseudomonas aeruginosa [Sa-Correia 1987]; expression in Brassica rapa [Ku 2006, Min 2007]; use of enzyme as selectable marker [Degenhardt 2006]; Agrobacterium-based expression in Linum usitatissimum [Lamblin 2007]; expressed in Oryza sativa ssp. japonica varieties Wanjing97 and Nipponbare [Duan 2012]
Application in Escherichia coli: biotechnology (use of enzyme gene as selectable marker for transformation of Penniseum glaucum. Enzyme gene is a superior selectable marker for improving transformation efficiencies when compared to antibiotic or herbicide selectable marker genes) [O'Kennedy 2004]; biotechnology effective use of enzyme gene as selectable marker gene for transformation of embryogenic calli of Carica papaya [Zhu 2005]; biotechnology (selection system for transformation of onion using enzyme gene and Agrobacterium. Transformation rates are around 25%) [Aswath 2005]; biotechnology use of enzyme as selectable marker for transformation of Oriza sativa immature embryo via Agrobacterium [He 2004]; agriculture non-antibiotic selection system based on heterologous expression of enzyme in Brassica rapa via Agrobacterium tumefaciens infection and screening for cotyledon explants that survive in media containing more than 5 g per l mannose. Presence of gene does not inhibit the growth of transgenic plants [Ku 2006]; agriculture (expression system based on phosphomannose-isomerase gene as a selectable marker in Agrobacterium-based transformation and mannose as the selective agent for the transformation of apple. Selection of leaf explants on medium supplemented with mannose and sorbitol, integration of transgenes in the apple genome and their activity are confirmed) [Degenhardt 2006]; agriculture (selection system for onion using Agrobacterium-based transformation with phosphomannose isomerase as selectable marker. Selection depends on detoxification of mannose 6-phosphate by conversion to fructose 6-phosphate in six-week-old embryonic calli. Transformation rates of 23-27% are obtained) [Aswath 2006]; agriculture (use of enzyme as selectable marker in Agrobacterium-based expression of transgenes in Brassica rapa. Supplementation of media with 7 g per l mannose and 2% sucrose provides best conditions for the selection of transformed plants. Transformation rates of 1.4-3% are obtained) [Min 2007]; agriculture (use of enzyme as selectable marker for Agrobacterium-medíated transformation of Linum usitatissimum. Transgenic flax plants able to root on mannose-containing medium are obtained on a combination of 20 g per l sucrose and 10 g per l mannose. Mean transformation efficacy is 3.6%) [Lamblin 2007]; synthesis use of PMI gene as a selctable marker for plant transformation. A codon optimized nucleotide sequence for use in Oryza sativa leads to higher transformation frequency (54.5%) and single copy rate (44.5%) [Qiu 2015]
Names used in Escherichia coli: Phosphomannose isomerase [Foret 2009, Desvergnes 2012, Duan 2012]; type I phosphomannose isomerase [Roux 2011]; type I PMI [Roux 2011]; PMI [Desvergnes 2012, Duan 2012]; ManA [Zhang 2015]

References:
[Wells 1995] Wells, T.N.C.; Scully, P.; Paravicini, G.; Proudfoot, A.E.I.; Payton, M.A. Mechanism of irreversible inactivation of phosphomannose isomerase by silver ions and flamazine (1995), Biochemistry, 34, 7896-7903.
[Froman 1989] Froman, B.E.; Tait, R.C.; Gottlieb, L.D. Isolation and characterization of the phosphoglucose isomerase gene from Escherichia coli (1989), Mol. Gen. Genet., 217, 126-131.
[Sa-Correia 1987] Sa-Correia, I.; Darzins, A.; Wang, S.K.; Berry, A.; Chakrabarty, A.M. Alginate biosynthetic enzymes in mucoid and nonmucoid Pseudomonas aeruginosa: overproduction of phosphomannose isomerase, phosphomannomutase, and GDP-mannose pyrophosphorylase by overexpression of the phosphomannose isomerase (pmi) gene (1987), J. Bacteriol., 169, 3224-3231.
[Gao 2005a] Gao, H.; Yu, Y.; Leary, J.A. Mechanism and kinetics of metalloenzyme phosphomannose isomerase: measurement of dissociation constants and effect of zinc binding using ESI-FTICR mass spectrometry (2005), Anal. Chem., 77, 5596-5603.
[Gao 2005b] Gao, H.; Chen, Y.; Leary, J.A. Kinetic measurements of phosphoglucose isomerase and phosphomannose isomerase by direct analysis of phosphorylated aldose-ketose isomers using tandem mass spectrometry (2005), Int. J. Mass Spectrom., 240, 291-299.
[O'Kennedy 2004] O'Kennedy, M.M.; Burger, J.T.; Botha, F.C. Pearl millet transformation system using the positive selectable marker gene phosphomannose isomerase (2004), Plant Cell Rep., 22, 684-690.
[Zhu 2005] Zhu, Y.J.; Agbayani, R.; McCafferty, H.; Albert, H.H.; Moore, P.H. Effective selection of transgenic papaya plants with the PMI/Man selection system (2005), Plant Cell Rep., 24, 426-432.
[Aswath 2005] Aswath, C.R.; Mo, S.Y.; Kim, D.H.; Park, S.W. Agrobacterium and biolistic transformation of onion using non-antibiotic selection marker phosphomannose isomerase (2005), Plant Cell Rep., 25, 92-99.
[He 2004] He, Z.; Fu, Y.; Si, H.; Hu, G.; Zhang, S.; Yu, Y.; Sun, Z. Phosphomannose-isomerase (pmi) gene as a selectable marker for rice transformation via Agrobacterium (2004), Plant Sci., 166, 17-22.
[Ku 2006] Ku, J.; Park, Y.; Park, Y. A non-antibiotic selection system uses the phosphomannose-isomerase (PMI) gene for Agrobacterium-mediated transformation of Chinese cabbage (2006), J. Plant Biol., 49, 115-122.
[Degenhardt 2006] Degenhardt, J.; Poppe, A.; Montag, J.; Szankowski, I. The use of the phosphomannose-isomerase/mannose selection system to recover transgenic apple plants (2006), Plant Cell Rep., 25, 1149-1156.
[Aswath 2006] Aswath, C.R.; Mo, S.Y.; Kim, D.H.; Park, S.W. Agrobacterium and biolistic transformation of onion using non-antibiotic selection marker phosphomannose isomerase. [Erratum to document cited in CA145:001781] (2006), Plant Cell Rep., 25, 747.
[Min 2007] Min, B.W.; Cho, Y.N.; Song, M.J.; Noh, T.K.; Kim, B.K.; Chae, W.K.; Park, Y.S.; Choi, Y.D.; Harn, C.H. Successful genetic transformation of Chinese cabbage using phosphomannose isomerase as a selection marker (2007), Plant Cell Rep., 26, 337-344.
[Lamblin 2007] Lamblin, F.; Aime, A.; Hano, C.; Roussy, I.; Domon, J.M.; Van Droogenbroeck, B.; Laine, E. The use of the phosphomannose isomerase gene as alternative selectable marker for Agrobacterium-mediated transformation of flax (Linum usitatissimum) (2007), Plant Cell Rep., 26, 765-772.
[Foret 2009] Foret, J.; de Courcy, B.; Gresh, N.; Piquemal, J.P.; Salmon, L. Synthesis and evaluation of non-hydrolyzable D-mannose 6-phosphate surrogates reveal 6-deoxy-6-dicarboxymethyl-D-mannose as a new strong inhibitor of phosphomannose isomerases (2009), Bioorg. Med. Chem., 17, 7100-7107.
[Yeom 2011a] Yeom, S.J.; Seo, E.S.; Kim, B.N.; Kim, Y.S.; Oh, D.K. Characterization of a mannose-6-phosphate isomerase from Thermus thermophilus and increased L-ribose production by its R142N mutant (2011), Appl. Environ. Microbiol., 77, 762-767.
[Yeom 2011b] Yeom, S.J.; Kim, Y.S.; Lim, Y.R.; Jeong, K.W.; Lee, J.Y.; Kim, Y.; Oh, D.K. Molecular characterization of a novel thermostable mannose-6-phosphate isomerase from Thermus thermophilus (2011), Biochimie, 93, 1659-1667.
[Roux 2011] Roux, C.; Bhatt, F.; Foret, J.; de Courcy, B.; Gresh, N.; Piquemal, J.P.; Jeffery, C.J.; Salmon, L. The reaction mechanism of type I phosphomannose isomerases: new information from inhibition and polarizable molecular mechanics studies (2011), Proteins, 79, 203-220.
[Desvergnes 2012] Desvergnes, S.; Courtiol-Legourd, S.; Daher, R.; Dabrowski, M.; Salmon, L.; Therisod, M. Synthesis and evaluation of malonate-based inhibitors of phosphosugar-metabolizing enzymes: class II fructose-1,6-bis-phosphate aldolases, type I phosphomannose isomerase, and phosphoglucose isomerase (2012), Bioorg. Med. Chem., 20, 1511-1520.
[Duan 2012] Duan, Y.; Zhai, C.; Li, H.; Li, J.; Mei, W.; Gui, H.; Ni, D.; Song, F.; Li, L.; Zhang, W.; Yang, J. An efficient and high-throughput protocol for Agrobacterium-mediated transformation based on phosphomannose isomerase positive selection in Japonica rice (Oryza sativa L.) (2012), Plant Cell Rep., 31, 1611-1624.
[Zhang 2015] Zhang, M.; Zhuo, X.; Wang, J.; Yang, C.; Powell, C.; Chen, R. Phosphomannose isomerase affects the key enzymes of glycolysis and sucrose metabolism in transgenic sugarcane overexpressing the manA gene (2015), Mol. Breed., 35, 100 .
[Qiu 2015] Qiu, C.; Li, H.; Song, F.; Duan, Y.; Sun, Y.; Yang, Y.; Qin, R.; Li, L.; Wei, P.; Yang, J. A novel plant code optimization phosphomannose isomerase (pPMI) and its application in rice (Oryza sativa L.) transformation as selective marker (2015), Plant OMICS, 8, 30-36 .